NALT1 (Homo sapiens): relations recorded in Comparative Toxicogenomics Database

NALT1 is affected by butan-1-ol [PMID 29432896]; gold molecular entity [PMID 34973136]; triclosan [PMID 30510588].